brigatinib
Homo sapiens, Comparative Toxicogenomics Database, MeSH C000598580

Effects on cell and tissue processes:
- brigatinib results in increased activation of cysteine-type endopeptidase activity involved in apoptotic process, in Hepatocytes, Cells, Cultured (PMID 29655783)
- brigatinib results in decreased ATP biosynthetic process, in Hepatocytes, Cells, Cultured (PMID 29655783)
